Caption: Metabolic pathways of differentially expressed metabolite mapped in N. sibirica leaves under different NaCl concentration treatment. Blue box shows the differentially expressed metabolite between different treatments, red oval shows the metabolic pathway of differentially expressed metabolite mapped. (A) T100L vs T0L; (B) T400L vs T0L; (C) T400L vs T100L.
Paper: Comprehensive transcriptome and metabolome profiling reveal metabolic mechanisms of Nitraria sibirica Pall. to salt stress. Huanyong Li, et al. Sci Rep. 2021;11:12878. PMC8213879, F7
Pathway figure: Comprehensive transcriptome and metabolome profiling reveal metabolic mechanisms of Nitraria sibirica Pall. to salt stress
